Pathway figure: Energy metabolism can gear the cell-death pathway of cancer cells
Paper: Mitochondria-Mediated Energy Adaption in Cancer: The H+-ATP Synthase-Geared Switch of Metabolism in Human Tumors. María Sánchez-Aragó, et al. Antioxid Redox Signal. 2013 Jul 20;19(3):285-298. PMC3691914, F7
Text mining of the figure suggests these Homo sapiens genes: NEUROD1, TUBB4B, B3GNT2, HLA-DQA2

Caption: Energy metabolism can gear the cell-death pathway of cancer cells. Cancer cells have different susceptibility to death stimulus as a result of their metabolic phenotype. A first event to death after priming the cells is the rapid dismantling and fragmentation of the mitochondrial tubular network into small mitochondria (blue). Tumor cells with relevant oxidative phosphorylation (OXPHOS) (i.e., high bioenergetic signature) (a) will respond with a burst in ROS production contributing to the oxidation of mitochondrial proteins (red dots) and their release from mitochondria to effectively swamp the cells into apoptosis (fragmented nucleus in blue). In contrast, cancer cells that have a high glycolytic metabolism (i.e., low bioenergetic signature) (b) will not respond with ROS production to a conventional chemotherapeutic agent, resulting in resistance to cell death. In this situation, it is suggested that metabolic inhibitors interfering with glycolysis (b1) (bromopyruvate, BrPy; iodoacetate, IA) to produce a metabolic catastrophe by depletion of cellular ATP levels can promote cell death by necrosis. Alternatively, treatment of highly glycolytic tumors with compounds that could activate the metabolism of pyruvate in mitochondria or the overall oxidative phosphorylation (b2) (dichloroacetate, DCA) could revert the metabolic phenotype of the cancer cell to produce ROS and the execution of apoptotic cell death. To see this illustration in color, the reader is referred to the web version of this article at www.liebertpub.com/ars
